A KEGG ortholog group

Functional classification
- KEGG Orthology (KO) > Not Included in Pathway or Brite > Unclassified: signaling and cellular processes > Signaling proteins

The ortholog described above: divergent protein kinase domain 2
KEGG ortholog K25757
Symbol: DIPK2

Genes in model organisms
- Homo sapiens (human): DIPK2A, DIPK2B
- Mus musculus (house mouse): Dipk2a, Dipk2b
- Drosophila melanogaster (fruit fly): CG11170
- Rattus norvegicus (rat): Dipk2a, Dipk2b
- Danio rerio (zebrafish): dipk2ab, dipk2aa, dipk2b

References
- Beigi F et al. C3orf58, a novel paracrine protein, stimulates cardiomyocyte cell-cycle progression through the PI3K-AKT-CDK7 pathway. Circ Res 113:372-80 (2013) doi:10.1161/CIRCRESAHA.113.301075
- Aziz A et al. Characterization of the deleted in autism 1 protein family: implications for studying cognitive disorders. PLoS One 6:e14547 (2011) doi:10.1371/journal.pone.0014547
